Relations of Homo sapiens VAMP8 in PANTHER, through Pathway Commons
These relations were computed from reaction records, so a cited paper may support only one of the underlying steps.

VAMP8 catalyses a step that follows the step catalysed by SLC18A1; SLC18A2.
VAMP8 catalyses a step that precedes the step catalysed by ACHE; BCHE.